Reaction: S-mycothiol-L-cysteine residue + arsenite = H(+) + arseno-mycothiol + an [L-cysteine desulfurase]
Mass and charge balanced.
Compounds:
- S-mycothiol-L-cysteine residue (MNXM12307; chebi:138035), C20H33N3O13S2*2, charge 0, SMILES [*]N[C@@H](CSSC[C@H](NC(C)=O)C(=O)N[C@H]1[C@@H](O[C@@H]2[C@H](O)[C@H](O)[C@@H](O)[C@H](O)[C@H]2O)O[C@H](CO)[C@@H](O)[C@@H]1O)C([*])=O
- arsenite (MNXM739272; chebi:29242), H2AsO3, charge -1, SMILES [H]O[As]([O-])O[H]
- H(+) (MNXM1; mnx:PROTON), H, charge 1, SMILES [H+]
- arseno-mycothiol (MNXM3916; chebi:59655), C17H29AsN2O15S, charge -2, SMILES CC(=O)N[C@@H](CS[As](=O)([O-])[O-])C(=O)N[C@H]1[C@@H](O[C@@H]2[C@H](O)[C@H](O)[C@@H](O)[C@H](O)[C@H]2O)O[C@H](CO)[C@@H](O)[C@@H]1O
- an [L-cysteine desulfurase] (MNXM6308; metacycM:L-Cysteine-Desulfurases), C3H5NOS*2, charge 0, SMILES [*]N[C@@H](CS)C([*])=O

The same reaction in each source database:
- ModelSEED: arseno-mycothiol + L-Cysteine-Desulfurases = Arsenite + Mycothiol-mycoredoxin-mixed-disulfides

Names: mycoredoxin
EC numbers: 1.20.4.3 (mycoredoxin)
Source identifiers: ModelSEED rxn42656
MetaNetX MNXR184735
